# 5-Deoxy-5-chloroadenosine
KEGG compound C19768

Properties:
* Formula: C10H12ClN5O3
* Exact mass: 285.0629
* Mol weight: 285.69

Reactions:
* S-Adenosyl-L-methionine + Cl- <=> 5-Deoxy-5-chloroadenosine + L-Methionine (R09639, EC 2.5.1.94)

Cross-references:
* CAS: 892-48-8
* PubChem: 135626235
* PDB-CCD: 5CD[PDBj]
